# NAP11, protein TRIGALACTOSYLDIACYLGLYCEROL 3 (Arabidopsis thaliana)

Lipid-related gene in the LIPID MAPS Proteome Database (LMP011157). Gene ID 842852. UniProt Q9AT00.

Synonyms: ATNAP11; NAP11; non-intrinsic ABC protein 11; T8F5.19; T8F5_19; TGD3; TRIGALACTOSYLDIACYLGLYCEROL 3
Alternate names: protein TRIGALACTOSYLDIACYLGLYCEROL 3
Summary: Encodes a member of NAP subfamily of transporters. Mutations in this gene suppress the low temperature-induced phenotype of Arabidopsis tocopherol-deficient mutant vte2.
Disruption Phenotype: Disruption in the biosynthesis of ER-derived thylakoid lipids, and accumulation of oligogalactolipids, triacylglycerols (TAGs), and phosphatidates (PAs). {ECO:0000269 PubMed:17938172}.
Function: ATPase transporter involved in lipid transfer from the endoplasmic reticulum (ER) to plastids, and necessary for thylakoids formation. {ECO:0000269 PubMed:17938172}.
Similarity: Belongs to the ABC transporter superfamily. ABCI family. {ECO:0000305}.
Similarity: Contains 1 ABC transporter domain. {ECO:0000255 PROSITE-ProRule:PRU00434}.
Subcellular Location: Plastid, chloroplast stroma {ECO:0000269 PubMed:17938172, ECO:0000269 PubMed:18431481}.
Subunit: Catalytic subunit of a probable lipid translocator at the inner chloroplast envelope membrane made of TGD1, TGD2 and TGD3. {ECO:0000305}.
GO function: ATP binding (IEA); ATPase activity (IDA); transporter activity (ISS)
GO process: ATP catabolic process (IDA); lipid transport (IMP)
GO component: chloroplast (IDA); plastid (IDA)
Domains: AAA+ ATPase domain; ABC transporter, conserved site; ABC_transporter-like; P-loop containing nucleoside triphosphate hydrolase